MNXR203047: reaction in the MetaNetX namespace

Reaction: NADH + (E)-caffeate + H(+) = 3-(3,4-dihydroxyphenyl)propanoate + NAD(+)
Mass and charge balanced.
Compounds:
- NADH (MNXM10; chebi:57945), C21H27N7O14P2, charge -2, SMILES NC(=O)C1=CN([C@@H]2O[C@H](COP(=O)([O-])OP(=O)([O-])OC[C@H]3O[C@@H](N4C=NC5=C4N=CN=C5N)[C@H](O)[C@@H]3O)[C@@H](O)[C@H]2O)C=CC1
- (E)-caffeate (MNXM1370997; chebi:57770), C9H7O4, charge -1, SMILES O=C([O-])/C=C/C1=CC(O)=C(O)C=C1
- H(+) (MNXM1; mnx:PROTON), H, charge 1, SMILES [H+]
- 3-(3,4-dihydroxyphenyl)propanoate (MNXM3476; chebi:58744), C9H9O4, charge -1, SMILES O=C([O-])CCC1=CC=C(O)C(O)=C1
- NAD(+) (MNXM8; chebi:57540), C21H26N7O14P2, charge -1, SMILES NC(=O)C1=CC=C[N+]([C@@H]2O[C@H](COP(=O)([O-])OP(=O)([O-])OC[C@H]3O[C@@H](N4C=NC5=C4N=CN=C5N)[C@H](O)[C@@H]3O)[C@@H](O)[C@H]2O)=C1

The same reaction in each source database:
- Rhea 79503: 3-(3,4-dihydroxyphenyl)propanoate + NAD(+) = (E)-caffeate + NADH + H(+)
